S-adenosyl-L-methionine:calmodulin-L-lysine N6-methyltransferase
KEGG reaction R04062

[Equation]
S-Adenosyl-L-methionine + Calmodulin L-lysine <=> S-Adenosyl-L-homocysteine + Calmodulin N6-methyl-L-lysine

[Compounds]
  S-Adenosyl-L-methionine (C00019, C15H22N6O5S)
  S-Adenosyl-L-homocysteine (C00021, C14H20N6O5S)
  Calmodulin L-lysine (C02816, C7H13N3O2R2)
  Calmodulin N6-methyl-L-lysine (C03941, C8H15N3O2R2)

[Substrate-product pairs]
  S-Adenosyl-L-methionine / S-Adenosyl-L-homocysteine (RC00003)
  Calmodulin L-lysine / Calmodulin N6-methyl-L-lysine (RC00060)

[Enzymes]
  calmodulin-lysine N-methyltransferase (EC 2.1.1.60)

[Cross-references]
  RHEA: 21559
